PltL-pyrrole-2-carboxylate (cpd36745) in ModelSEED biochemistry

formula C19H29N4O9PR2S, charge 0; SMILES *[NH2+][C@@H](COP(=O)([O-])OCC(C)(C)[C@@H](O)C(=O)NCCC(=O)NCCSC(=O)c1ccc[nH]1)C(*)=O

Synonyms: a 1H-pyrrole-2-carbonyl-[PltL prolyl-carrier protein]

MetaCyc PltL-pyrrole-2-carboxylate

Formed in:
- 2 ETF-Oxidized + PltL-L-proline <=> H+ + 2 ETF-Reduced + PltL-pyrrole-2-carboxylate (rxn47513)
Consumed in:
- O2 + H+ + Cl- + FADH2 + PltL-pyrrole-2-carboxylate <=> 2 H2O + FAD + PltL-Cl-pyrrole-2-carboxylate (rxn44434)
- 2 O2 + 2 H+ + 2 Cl- + 2 FADH2 + PltL-pyrrole-2-carboxylate <=> 4 H2O + 2 FAD + PltL-Cl2-pyrrole-2-carboxylate (rxn48303, EC 1.14.19.56)